# EutR - Burkholderia

Organism: Burkholderia
Source: RegPrecise 3
Regulator type: Transcription factor
Genomes: Burkholderia xenovorans LB400 (13 genes); Burkholderia vietnamiensis G4 (8 genes); Burkholderia cepacia AMMD (8 genes); Burkholderia phymatum STM815 (12 genes)
Most common sites: ATTGCACTAGGACAAT, AATGAACTAGGACAAT, ATTGCTCTAGAACAAT, ATTGAACTAGCACATT, AATGCTCTAGGACAAT, ATTGTTCTAGAGCAAT

Regulated gene orthologs, most conserved first:
- eutB (ectoine utilization protein, threonine dehydratase (EC 4.3.1.19)): 4 of 4 genomes (Bxe_C0056, Bcep1808_5464, Bamb_6018, Bphy_3864)
- eutC (ectoine utilization protein EutC): 4 of 4 genomes (Bxe_C0057, Bcep1808_5463, Bamb_6019, Bphy_3863)
- eutE (ectoine utilization protein EutE, deacylase): 4 of 4 genomes (Bxe_C0058, Bcep1808_5461, Bamb_6021, Bphy_3861)
- doeX (Transcriptional regulator, AsnC family): 4 of 4 genomes (Bxe_C0059, Bcep1808_5460, Bamb_6022, Bphy_3860)
- doeC (NAD-dependent aldehyde dehydrogenase): 4 of 4 genomes (Bxe_C0060, Bcep1808_5459, Bamb_6023, Bphy_3859)
- doeD (Gamma-aminobutyrate:alpha-ketoglutarate aminotransferase (EC 2.6.1.19)): 4 of 4 genomes (Bxe_C0061, Bcep1808_5458, Bamb_6024, Bphy_3858)
- eutD (ectoine utilization protein EutD, dipeptidase): 4 of 4 genomes (Bxe_C0063, Bcep1808_5462, Bamb_6020, Bphy_3862)
- eutR (Transcriptional regulator of ectoine utilization, GntR family): 4 of 4 genomes (Bxe_C0055, Bcep1808_5465, Bamb_6017, Bphy_3865)
- ehuA (ectoine/hydroxyectoine ABC transporter, ATP-binding protein): 2 of 4 genomes (Bxe_C0064, Bphy_3869)
- ehuB (ectoine/hydroxyectoine ABC transporter, solute-binding protein): 2 of 4 genomes (Bxe_C0065, Bphy_3866)
- ehuC (ectoine/hydroxyectoine ABC transporter, permease protein EhuC): 2 of 4 genomes (Bxe_C0066, Bphy_3867)
- ehuD (ectoine/hydroxyectoine ABC transporter, permease protein EhuD): 2 of 4 genomes (Bxe_C0067, Bphy_3868)
- eutA (ectoine utilization protein, pyridoxal-5'-phosphate-dependent decarboxylase/isomerase): 1 of 4 genomes (Bxe_C0068)

Biological process: Ectoine utilization
Regulator family: GntR/MocR
